MNXR105395: Mitochondrial Carrier (MC)

Reaction: succinate (MNXM25) [side 1] + sulfate (MNXM58) [side 2] = succinate (MNXM25) [side 2] + sulfate (MNXM58) [side 1]
Mass and charge balanced. Transport between compartments.
Compounds:
- succinate (MNXM25; chebi:30031), C4H4O4, charge -2, SMILES O=C([O-])CCC(=O)[O-]
- sulfate (MNXM58; chebi:16189), O4S, charge -2, SMILES O=S(=O)([O-])[O-]
EC numbers: 2.A.29.2.2

The same reaction in each source database:
- BiGG r0829 (Mitochondrial Carrier (MC)): Sulfate [cytosol] + Succinate [mitochondrion] = Succinate [cytosol] + Sulfate [mitochondrion]
- Rhea 73411: sulfate(out) + succinate(in) = sulfate(in) + succinate(out)
- VMH r0829: Succinate [cytosol] + sulfate [mitochondrion] => sulfate [cytosol] + Succinate [mitochondrion]
